Organism: Homo sapiens
Source: PhosphoSitePlus regulatory sites

Modified sites with a known effect (1):
- K244 ubiquitylation: FIIKGLRkSNAAERR | function: intracellular localization | PMID 19117940

Protein: HLA-DRA (major histocompatibility complex, class II, DR alpha)
Protein type: Membrane protein, integral
UniProt: P01903
